MNXR118223: RXN-13645.c

Reaction: 5-deoxystrigol + a reduced two electron carrier = Acceptor + carlactone carboxylate
Not balanced or not checked.
Compounds:
- 5-deoxystrigol (MNXM10301; chebi:81466), C19H22O5, charge 0, SMILES CC1=C[C@H](O/C=C2/C(=O)O[C@@H]3C4=C(CCCC4(C)C)C[C@H]23)OC1=O
- a reduced two electron carrier (MNXM36; metacycM:Donor-H2), H4*, charge 0, SMILES [H][*]([H])([H])[H]
- Acceptor (MNXM8975; keggC:C00028)
- carlactone carboxylate (MNXM97458; metacycM:CPD-14651), C19H23O5, charge -1, SMILES CC1=CC(O/C=C(\C=C\C2=C(C)CCCC2(C)C)C(=O)[O-])OC1=O

The same reaction in each source database:
- MetaCyc RXN-13645: carlactone carboxylate + an oxidized electron carrier + H+ => (+)-5-deoxystrigol + a reduced two electron carrier
- ModelSEED rxn37743 (RXN-13645.c): H+ + Acceptor + carlactone carboxylate = Donor-H2 + (+)-5-deoxystrigol
- ModelSEED rxn46314: H+ + Acceptor + carlactone carboxylate = 5-Deoxystrigol + Donor-H2
